Regulation of skeletal muscle fiber development enabled by sgcd Drer
Organism: Danio rerio
Type: Gene Ontology causal activity model

Activities:
1. activity of sgcd [PMID 37628888]
   is causally upstream of or within regulation of skeletal muscle fiber development [PMID 37628888]

2. activity of sgcd [PMID 37628888]
   is causally upstream of or within skeletal muscle atrophy [PMID 37628888]

Gene products: sgcd